Candidate Homo sapiens genes, from OCR of the figure and alias matching: PROC

Caption: Figure depicts highly conserved arginine biosynthetic pathway via glutamate and the proposed pathway from proline via PutA, RocD, ArcB1, ArgG and ArgH. Note the previously established reverse pathway from arginine to proline via RocF, RocD and ProC.
Paper: CcpA Regulates Arginine Biosynthesis in Staphylococcus aureus through Repression of Proline Catabolism. Austin S. Nuxoll, et al. PLoS Pathog. 2012 Nov;8(11):e1003033. PMC3510247, F3
Pathway figure: CcpA Regulates Arginine Biosynthesis in Staphylococcus aureus through Repression of Proline Catabolism
